Text mining of the figure suggests these Homo sapiens genes: CD4, SIRPA, GBP5, CD47, DUOX2, CXCL8, STAT1, IFITM3, FOXP3, AHR, IFNG, MUC4

Caption: The IFN-γ/STAT1 pathway produces pro-tumor effects in gastrointestinal tumors through the following mechanisms: ① In tumor cells, the IFN-γ/JAK/STAT1 signaling induces IRF-1 expression, which then upregulates CD47 and HHLA-2 levels, resulting in antiphagocytosis and M2 polarization of macrophages. ② With the IFN-γ/JAK/STAT1 signaling, M2 macrophages, fibroblasts, and tumor cells produce downstream factors (iNOS, COX-2, and Duox2/ROS), making chronic inflammatory environments to induce tumorigenesis. ③ In tumor cells, both the IFN-γ/JAK/STAT1/IRF-1/PD-L1 pathway and the IFN-γ/JAK/STAT1/IDO1 pathway can lead to anticytotoxicity against CD4/8+ T cells by PD-L1 combining with PD-1 or competing with T cells for tryptophan. ④ The expression of IFITM3 induced by the IFN-γ/JAK/STAT1 signaling in tumor cells helps immune escape by interactions with Foxp3+ Treg cells and inhibits STAT1 phosphorylation-inducing apoptotic signaling. ⑤ The IFN-γ/JAK/STAT1/GBP5/CXCL8 feedback loop inhibit antitumor immune with the role of MDSCs, resulting in tumorigenesis. ⑥ The expression of MUC4 upregulated by the elevation of STAT1 levels promotes tumor cell proliferation and metastasis by the adhesion of tumor cells to endothelial cells. ⑦ The IFN-γ/JAK/STAT1/IRF-1/IRF-2 pathway inhibits tumor cell apoptosis
Paper: Dual regulation of gastrointestinal tumor progression by the IFN-γ/STAT1 pathway and prospects for targeted therapy. Yuhao Liu, et al. Front Oncol. 2025;15(NA). PMC12404945, F2
Pathway figure: Dual regulation of gastrointestinal tumor progression by the IFNG/STAT1 pathway and prospects for targeted therapy
